EC 4.1.1.55: 4,5-dihydroxyphthalate decarboxylase

Reaction catalysed:
- 4,5-dihydroxyphthalate + H(+) = 3,4-dihydroxybenzoate + CO2
Other names: 4,5-dihydroxyphthalate carboxy-lyase
Class: Lyases (EC 4.-.-.-) > Carbon-carbon lyases (EC 4.1.-.-) > Carboxy-lyases (EC 4.1.1.-)
Rhea reactions: 4,5-dihydroxyphthalate + H(+) = 3,4-dihydroxybenzoate + CO2 (RHEA:24184)
Pathways recorded on its proteins:
- Xenobiotic degradation; phthalate degradation; 3,4-dihydroxybenzoate from phthalate (2)

Swiss-Prot proteins (2 in 2 organisms):
- Comamonas testosteroni (Pseudomonas testosteroni): phtD (Q59727)
- Pseudomonas putida (Arthrobacter siderocapsulatus): pht5 (Q05185)
